An enzyme

## Reaction
* propanoyl-CoA + NADP+ = acryloyl-CoA + NADPH + H+

## Reactions in KEGG
* Propanoyl-CoA + NADP+ <=> Propenoyl-CoA + NADPH + H+ (R00919)

## Substrates
* propanoyl-CoA; NADP+

## Products
* acryloyl-CoA; NADPH; H+

## Pathways
* Carbon fixation pathways in prokaryotes (map00720)
* Metabolic pathways (map01100)
* Microbial metabolism in diverse environments (map01120)

This enzyme is acrylyl-CoA reductase (NADPH).
EC 1.3.1.84
Class: Oxidoreductases > Acting on the CH-CH group of donors > With NAD+ or NADP+ as acceptor
Systematic name: propanoyl-CoA:NADP+ oxidoreductase

## Comment
* Catalyses a step in the 3-hydroxypropanoate/4-hydroxybutanoate cycle, an autotrophic CO2 fixation pathway found in some thermoacidophilic archaea [1]. The enzyme from Sulfolobus tokodaii does not act on either NADH or crotonyl-CoA [2]. Different from EC 1.3.1.8, which acts only on enoyl-CoA derivatives of carbon chain length 4 to 16. Contains Zn2+.

## Orthologs
* acrylyl-CoA reductase (NADPH) / 3-hydroxypropionyl-CoA dehydratase / 3-hydroxypropionyl-CoA synthetase (K14469)
* acryloyl-coenzyme A reductase (K15020)

## History
* EC 1.3.1.84 created 2009, modified 2014

## References
* Berg IA et al. A 3-hydroxypropionate/4-hydroxybutyrate autotrophic carbon dioxide assimilation pathway in Archaea. Science 318:1782-6 (2007) PMID:18079405
* Teufel R et al. 3-hydroxypropionyl-coenzyme A dehydratase and acryloyl-coenzyme A reductase, enzymes of the autotrophic 3-hydroxypropionate/4-hydroxybutyrate cycle in the Sulfolobales. J Bacteriol 191:4572-81 (2009) PMID:19429610
